TOM1L2 and genes associated with Alzheimer's disease in the human interactome
Analysis of lipid pathway genes indicates association of sequence variation near SREBF1/TOM1L2/ATPAF2 with dementia risk. Chandra A. Reynolds, et al. Hum Mol Genet. 2010 May 15;19(10):2068-2078. PMC2860895, F1

TOM1L2 and genes associated with Alzheimer's disease in the human interactome. A human network of functional coupling was built by probabilistic integration of different data sets in human and six model eukaryotic species () and is available via web network browser at http://funcoup.sbc.su.se (web page http://funcoup.sbc.su.se/algo.html#noislets also describes algorithm 1 employed to retrieve this sub-network). Shapes: diamonds to the top left, the four genes previously associated with Alzheimer's disease and TOM1L2 is in the center of the figure; square, group of histones (collapsed into single node) that connect presenilins and TOM1L2; triangles, genes assigned to a pathway in the KEGG database; circles, other genes. Lines: Evidence of functional coupling between genes with protein–protein interactions and mRNA co-expression.

Text mining of the figure suggests these Homo sapiens genes: PSEN1, APP, REPS1, SLC30A3, APOE, SLC13A5, PSEN2, RAB6A, RAB6B, SLC13A3, SLC30A8, GSTT1, STXBP1, RAB11B, CROT, EHD2, STX12, FBXL2, SLIT2, QKI, LBP, ARVCF, TOM1L2, WBP2, DRAP1, KIFC3, NEDD4L, KCNH3, CAMK2B, CTSF, PRDX5, KLB, CNNM2, EHD3
